Organism: Pseudomonas aeruginosa PAO1
Location: Cytoplasmic
General function: regulation of transcription, DNA-templated
Specific function: sequence-specific DNA binding

## Gene Ontology
Function: sequence-specific DNA binding
Process: regulation of transcription, DNA-templated

Protein: probable transcriptional regulator (PA0515); also called nirD